A KEGG ortholog group

This ortholog is 7-ethoxycoumarin O-deethylase.
KEGG ortholog K13404
Symbol: CYP76B1
EC: 1.14.-.-
